hub (ZFIN:ZDB-GENE-070117-2128)
GO-CAM causal activity model. Organism: Danio rerio.

Annotated activities:
- ZDB-GENE-070117-2128 acts causally upstream of or within ventricular system development [mutant phenotype: PMID 9007242]
- ZDB-GENE-070117-2128 acts causally upstream of or within central nervous system maturation [mutant phenotype: PMID 9007242]